EC 3.1.3.89, 5'-deoxynucleotidase (SABIO-RK enzyme)
Class: Hydrolases > Acting on ester bonds > Phosphoric monoester hydrolases

Reactions measured:
- H2O + 4-Nitrophenyl phosphate <-> Phosphate + p-Nitrophenol
- H2O + dGMP <-> Phosphate + Deoxyguanosine
- H2O + dTMP <-> Phosphate + Thymidine
- H2O + dAMP <-> Phosphate + Deoxyadenosine
- H2O + dCMP <-> Phosphate + 2'-Deoxycytidine